Organism: Homo sapiens

Regulation collected from pathway and interaction resources:
- Signalling regulators without a cited paper, each inhibits [this gene product]: PSEN1 [Wang]
- AR (Androgen receptor) regulates transcription of [this gene product] [HTRIdb; PMID 20610535]
- H19 acts on [this gene product] [lncrnadb; PMID 10875929]
- Binding partners, no direction known: ABHD16A [HPRD, SPIKE; PMID 14667819, 17145710]

Intercellular roles and location: cell surface, intracellular, plasma membrane, transmembrane

Target: HM13
Identifier: Q8TCT9
Protein name: Signal peptide peptidase